Category: Lassitude
Organism: Homo sapiens
Source: DisGeNet, disease

Members (4):
1. EPO, IFNA2, TGFBR2, TNFRSF10A